Nr2f1 (MGI:MGI:1352451)
Organism: Mus musculus
Type: Gene Ontology causal activity model

Annotated activities:
- Nr2f1 acts causally upstream of or within negative regulation of transcription by RNA polymerase II (input Pou5f1) [direct assay: PMID 7823919]
- Nr2f1 acts causally upstream of or within cerebral cortex regionalization [mutant phenotype: PMID 17828260]
- Nr2f1 acts causally upstream of or within positive regulation of miRNA transcription [mutant phenotype: PMID 24349493]
- Nr2f1 acts causally upstream of or within regulation of gene expression [genetic interaction: PMID 24349493]
- Nr2f1 acts causally upstream of or within neuron migration (occurs in cerebral cortex; results in movement of GABAergic neuron) [direct assay: PMID 15548577]
- Nr2f1 acts causally upstream of or within neuron migration (occurs in cerebral cortex; results in movement of interneuron) [direct assay: PMID 15548577]
- Nr2f1 acts causally upstream of or within forebrain development (results in development of cerebral cortex) [direct assay: PMID 15548577]
- Nr2f1 has sequence-specific DNA binding [direct assay: PMID 24349493]
- Nr2f1 has sequence-specific DNA binding; input Pou5f1 [direct assay: PMID 7823919]
Other statements:
- Nr2f1 (located in nucleus (part of GABAergic neuron; part of cerebral cortex)) [direct assay: PMID 15548577]
- Nr2f1 (located in nucleus (part of interneuron; part of cerebral cortex)) [direct assay: PMID 15548577]